Regulon: LutR regulon
Species: Bacillus pumilus SAFR-032
Database: RegPrecise 3
Biological process: Lactate utilization
Effector: L-lactate
Regulator family: GntR/Others
Regulator locus tag: BPUM_3062
Regulog: LutR - Bacillales
Regulator type: Transcription factor
Regulation mode: repressor
Size: 3 genes in 1 operons
Method: comparative genomics reconstruction; positions are relative to the first gene's start codon

Regulated operons:
- lutA-lutB-lutC. Site: TTCGTCATCAGAGGACCAA at -59 (score 5). Genes: lutA (BPUM_1672): Predicted L-lactate dehydrogenase, Fe-S oxidoreductase subunit; lutB (BPUM_1673): Predicted L-lactate dehydrogenase, Iron-sulfur cluster-binding subunit; lutC (BPUM_1674): Predicted L-lactate dehydrogenase, hypothetical protein subunit.
